MNXR198429: reaction in the MetaNetX namespace

Reaction: deoxymupirocin C (MNXM1372377) + H(+) (MNXM1) + NADPH (MNXM738702) = NADP(+) (MNXM5) + deoxymupirocin F (MNXM819126)
Mass and charge balanced.
Compounds:
- deoxymupirocin C (MNXM1372377; metacycM:CPD-21465), C26H39O8, charge -1, SMILES C/C(=C\C(=O)OCCCCCCCCC(=O)[O-])C[C@@H]1OCC(C/C=C/[C@@H](C)[C@H](C)O)=C(O)C1=O
- H(+) (MNXM1; mnx:PROTON), H, charge 1, SMILES [H+]
- NADPH (MNXM738702; chebi:57783), C21H26N7O17P3, charge -4, SMILES NC(=O)C1=CN([C@@H]2O[C@H](COP(=O)([O-])OP(=O)([O-])OC[C@H]3O[C@@H](N4C=NC5=C4N=CN=C5N)[C@H](OP(=O)([O-])[O-])[C@@H]3O)[C@@H](O)[C@H]2O)C=CC1
- NADP(+) (MNXM5; chebi:58349), C21H25N7O17P3, charge -3, SMILES NC(=O)C1=CC=C[N+]([C@@H]2O[C@H](COP(=O)([O-])OP(=O)([O-])OC[C@H]3O[C@@H](N4C=NC5=C4N=CN=C5N)[C@H](OP(=O)([O-])[O-])[C@@H]3O)[C@@H](O)[C@H]2O)=C1
- deoxymupirocin F (MNXM819126; metacycM:CPD-21466), C26H41O8, charge -1, SMILES C/C(=C\C(=O)OCCCCCCCCC(=O)[O-])C[C@@H]1OC[C@H](C/C=C/[C@@H](C)[C@H](C)O)C(=O)[C@H]1O
EC numbers: 1.1.1.M50

The same reaction in each source database:
- MetaCyc RXN-19870: deoxymupirocin F + NADP+ <= deoxymupirocin C + NADPH + H+
